Organism: Mus musculus

Receptors in cell-cell communication lists:
- Ifnar1 (Interferon alpha/beta receptor 1): listed by ConnectomeDB2025, OmniPath ligrecextra; inferred from the human pair; stimulation; PMID 21856167, 17174979, 7932753, 8181059, 1834641, 7623815, 11698684, 7592797, 21854986, 23331499, 9334213
- Ifnar2 (Interferon alpha/beta receptor 2): listed by ConnectomeDB2025, OmniPath ligrecextra; inferred from the human pair; stimulation; PMID 21856167, 11698684, 17174979, 10984492, 10395669, 10339405, 11278538, 11888273, 17001036, 21854986, 7623815, 8969169, 20496919, 8181059, 21819146, 18027911, 23331499
- Cr2 (Complement receptor type 2): listed by ConnectomeDB2025; inferred from the human pair; PMID 16785534
- Ifnar1+Ifnar2: listed by CellChatDB v2; IFN-I signalling; secreted signaling; KEGG: mmu04060

Ligand: Ifna9
Protein name: Interferon alpha-9